MNXR162317: PqqF endopeptidase

Reaction: 2 amino 4 5 2 amino 2 carboxylatoethyl 2 hydroxyphenylpentanedioate + Tripeptide derivated from pqq biosynthesis = Peptide pqqA from pseudomonas cycled + 4 H2O
Not balanced or not checked.
Compounds:
- 2 amino 4 5 2 amino 2 carboxylatoethyl 2 hydroxyphenylpentanedioate (MNXM1091977; biggM:4pqq)
- Tripeptide derivated from pqq biosynthesis (MNXM1094308; biggM:tripeptide)
- Peptide pqqA from pseudomonas cycled (MNXM1094033; biggM:pqqAc_kt)
- H2O (WATER; mnx:WATER), H2O, charge 0, SMILES [H]O[H]

The same reaction in each source database:
- BiGG PQQFEP (PqqF endopeptidase): 2 amino 4 5  2 amino 2 carboxylatoethyl  2 hydroxyphenylpentanedioate + Tripeptide derivated from pqq biosynthesis = 4 H2O H2O + Peptide pqqA from pseudomonas cycled
